Relations of Homo sapiens CDH16 in Comparative Toxicogenomics Database, through Pathway Commons

CDH16 is affected by Arsenic [PMID 18414638]; Resveratrol [PMID 23557933]; S-(1,2-dichlorovinyl)-L-cysteine [PMID 35811015]; aldehyde [PMID 25014914]; amosite asbestos [PMID 29626692]; aristolochic acid A [PMID 33212167]; benzo[a]pyrene [PMID 20064835, 22228805, 26238291, 27901495, 32234424]; bisphenol A [PMID 31601247]; butanal [PMID 26079696]; copper(II) sulfate [PMID 19549813]; crocidolite asbestos [PMID 29626692]; fulvestrant [PMID 31601247]; lipopolysaccharide [PMID 35811015]; menadione [PMID 20044591]; pentanal [PMID 26079696]; poly(ethylene glycol) [PMID 24888373]; propanal [PMID 26079696]; silicon dioxide [PMID 23806026, 25895662].